EC 1.8.2.1: sulfite dehydrogenase (cytochrome) (BRENDA) (part 1 of 2)
Synonyms: CT1015, dehydrogenase, sulfite, More, SDH, SiR-FP18, SO, SOR, SorA, SorAB, SoxF, sulfate oxidase, sulfite cytochrome c reductase, sulfite dehydrogenase, sulfite oxidase, sulfite oxidoreductase, sulfite reductase, sulfite-cytochrome c oxidoreductase, sulfite-oxidizing molybdenum enzyme, sulfite-oxido-reductase, sulfite: ferricytochrome-c oxidoreductase, sulphite:cytochrome c oxidoreductase
BRENDA pathways: sulfate reduction
KEGG pathways: Microbial metabolism in diverse environments; Sulfur metabolism
MetaCyc pathways: sulfite oxidation I

Lu, W.P.; Kelly, D.P. Properties and role of sulphite:cytochrome c oxidoreductase purified from Thiobacillus versutus (A2) (1984), J. Gen. Microbiol., 130, 1683-1692.
Organisms: Paracoccus versutus
Natural substrates and products: sulfite + ferricytochrome c + H2O -> sulfate + ferrocytochrome c + H+ (the enzyme is involved in oxidation of thiosulfate)
Substrates and products: sulfite + ferricytochrome c + H2O -> sulfate + ferrocytochrome c + H+
Cofactors: cytochrome c-551 (intimately associated with the enzyme)
Inhibitors (-): KCN (2 mM, complete inhibition after 10 min); p-hydroxymercuribenzoate (1 mM, 75% inhibition after 15 min); phosphate (noncompetitive)
Ki: 12 mM for phosphate
KM: 0.014 mM for sulfite
Specific activity: 128 µmol/min/mg
Subunits: monomer (1 * 44000, SDS-PAGE)
Molecular weight: 44000 Da (1 * 44000, SDS-PAGE)
pH optimum: 8
pH range: 7.3-9.5 (90% of maximal activity at pH 7.3 and 9.5)
Thermal stability: 20 °C (1 week, about 35% loss of activity)
Storage: -20°C, no loss of activity after several months; 4°C, 20% loss of activity after 1 month

Lu, W.P.; Kelly, D.P. Purification and some properties of two principal enzymes of the thiosulphate-oxidizing multi-enzyme system from Thiobacillus A2 (1983), J. Gen. Microbiol., 129, 3549-3564.
Organisms: Paracoccus versutus
Substrates and products: sulfite + ferricytochrome c + H2O -> sulfate + ferrocytochrome c + H+
Specific activity: 21.1 µmol/min/mg
Names used: enzyme nomenclature

Lu, W.P.; Kelly, D.P. Partial purification and resolution of a thiosulfate-oxidizing system from Thiobacillus A2 (1983), J. Gen. Microbiol., 129, 1673-1681.
Organisms: Paracoccus versutus
Protein: partial
Natural substrates and products: sulfite + ferricytochrome c + H2O -> sulfate + ferrocytochrome c + H+ (the enzyme is a component of a thiosulfate-oxidizing system)
Substrates and products: sulfite + ferricytochrome c + H2O -> sulfate + ferrocytochrome c + H+

Oh, J.K.; Suzuki, I. Resolution of a membrane-associated thiosulfate-oxidizing complex of Thiobacillus novellus (1977), J. Gen. Microbiol., 99, 413-423.
Organisms: Paracoccus versutus
Substrates and products: sulfite + ferricytochrome c + H2O -> sulfate + ferrocytochrome c + H+
Localisation: membrane (the enzyme is a component of the membrane-associated thiosulfate-oxidizing complex)

Yamanaka, T. A comparative study on the redox reactions of cytochrome c with certain enzymes (1975), J. Biochem., 77, 493-499.
Organisms: Starkeya novella
Substrates and products: sulfite + ferricytochrome c + H2O -> sulfate + ferrocytochrome c + H+
Cofactors: cytochrome c550

Charles, A.M.; Suzuki, I. Purification and properties of sulfite:cytochrome c oxidoreductase from Thiobacillus novellus (1966), Biochim. Biophys. Acta, 128, 522-534.
Organisms: Starkeya novella
Natural substrates and products: sulfite + ferricytochrome c + H2O -> sulfate + ferrocytochrome c + H+ (oxidative phosphorylation is coupled to sulfite oxidation with a low P/O ratio)
Substrates and products: sulfite + ferricyanide + H2O -> sulfate + ferrocyanide + H+; sulfite + ferricytochrome c + H2O -> sulfate + ferrocytochrome c + H+ (specific for sulfite)
Inhibitors (-): AMP (0.01 mM, 25% inhibition, activity with ferricyanide); EDTA (0.005 mM, 20% inhibition); HgCl2 (0.667 mM, 56% inhibition); CaCl2, MgSO4, ZnSO4, CuSO4, FeCl3, NiCl2 and Na2MoO4 inhibits the reaction by 70% at 0.267 mM, this effect is apparently due to the non-enzymatic oxidation of sulfite with air; NaAsO2 (31% inhibition); NaCl (competitive with respect to sulfite); NaF (0.01 mM, 17.5% inhibition); NEM (0.667 mM, 30% loss of activity); p-hydroxymercuribenzoate (0.667 mM, 86% loss of activity, inhibition is completely reversed by GSH)
Ki: 4.5 mM for NaCl
KM: 0.002 mM for sulfite (pH 6.5, reaction with cytochrome c); 0.02 mM for ferricyanide (pH 8.0); 0.04 mM for sulfite (pH 8.0, reaction with cytochrome c)
Specific activity: 139.5 µmol/min/mg (reaction with ferricyanide)
pH optimum: 8 (potassium phosphate buffer)
Thermal stability: 55 °C (complete loss of activity after 5 min, 25% loss of activity after 5 min in presence of 0.05 M sodium sulfite); 60 °C (1 min, complete loss of activity)
Stability: stable to repeated freezing and thawing
Storage: -20°C, retains high activity for more than 6 months
Organic solvents: Ethanol (50%, significant loss of activity)

Kurek, E.J. Properties of an enzymatic complex active in sulfite and thiosulfate oxidation by Rhodotorula sp. (1985), Arch. Microbiol., 143, 277-282.
Organisms: Rhodotorula sp.
Protein: enzyme complex that posseses sulfite oxidase activity and thiosulfate-oxidizing activity
Substrates and products: sulfite + ferricyanide + H2O -> sulfate + ferrocyanide + H+; sulfite + ferricytochrome c + H2O -> sulfate + ferrocytochrome c + H+
Activators (+): phosphate (maximal actiovity at final substrate concentrations of 0.02-0.05 M at pH 7.8)
Inhibitors (-): 1,10-phenanthroline (5 mM, 30% inhibition); 2,2'-bipyridyl (5 mM, 50% inhibition); AMP (0.01 mM, 50% inhibition); EDTA (10 mM Na2EDTA, 30% inhibition); HgCl2 (0.25 mM, complete inhibition); NEM (1 mM, complete inhibition); p-hydroxymercuribenzoate (1 mM, complete inhibition); sodium deoxycholate (1.0%, 80% inhibition); Triton X-100 (1.0%, 15% inhibition)
KM: 0.06 mM for sulfite (reaction with cytochrome c); 0.42 mM for ferricyanide; 1 mM for sulfite (reaction with ferricyanide)
pH optimum: 7.8 (reaction with native cytochrome c)
Temperature optimum: 30 °C
Thermal stability: 55 °C (5 min, 60% loss of activity); 60 °C (7 min, 70% loss of activity); 100 °C (boiling of the purified enzyme complex destroys activity completely)
Stability: treatment with 1-2 mg trypsin per 1.5 mg of protein or 0.1-0.2 mg of pronase or 1.5 mg of protein at 25°C causes decline of activity
Storage: -20°C, in presence of 20% glycerol stable for several days, without glycerol most of the activity is lost after 48 h

Toghrol, F.; Southerland, W.M. Purification of Thiobacillus novellus sulfite oxidase. Evidence for the presence of heme and molybdenum (1983), J. Biol. Chem., 258, 6762-6766.
Organisms: Starkeya novella
Substrates and products: sulfite + ferricyanide + H2O -> sulfate + ferrocyanide + H+ (3-5% of the activity with ferricytochrome); sulfite + ferricytochrome c + H2O -> sulfate + ferrocytochrome c + H+
Cofactors: heme (enzyme contains heme)
Metals and ions: Molybdenum (enzyme contains molybdenum)
Subunits: monomer (1 * 40000, SDS-PAGE)
Molecular weight: 40000 Da (gel filtration)
pH optimum: 8.5
Thermal stability: 58 °C (rapid inactivation of oxidized enzyme, substrate-reduced enzyme remains active for more than 1 h)
Stability: proteolytic treatment with trypsin at room temperature for up to 5 h at trypsin to enzyme ratios of 1/20 and 1/1 does not affect the activity of the enzyme

Charles, A.M.; Suzuki, I. Mechanism of thiosulfate oxidation by Thiobacillus novellus (1966), Biochim. Biophys. Acta, 128, 510-521.
Organisms: Starkeya novella, Thiobacillus denitrificans
Substrates and products: sulfite + ferricyanide + H2O -> sulfate + ferrocyanide + H+ (enzyme is involved in thiosulfate oxidation) [Starkeya novella]; sulfite + ferricytochrome c + H2O -> sulfate + ferrocytochrome c + H+ [Starkeya novella, Thiobacillus denitrificans]

Lyric, R.M.; Suzuki, I. Enzymes involved in the metabolism of thiosulfate by Thiobacillus thioparus. I. Survey of enzymes and properties of sulfite: cytochrome c oxidoreductase (1970), Can. J. Biochem., 48, 334-343.
Organisms: Thiobacillus thioparus
Substrates and products: sulfite + ferricyanide + H2O -> sulfate + ferrocyanide + H+; sulfite + ferricytochrome c + H2O -> sulfate + ferrocytochrome c + H+ (horse heart cytochrome or yeast cytochrome)
Metals and ions: Iron (enzyme contains nonheme iron)
Inhibitors (-): 1,10-phenanthroline (5 mM, complete inhibition); 2,2'-bipyridyl (5 mM, complete inhibition); AMP; arsenite (1 mM, 83% inhibition); Cl- (non-competitive); EDTA (4 mM complete inhibition); HgCl2 (10 mM, complete inhibition); KCl; NaCl (noncompetitive); NEM (1 mM, 32% inhibition); PCMB (1 mM, complete inhibition); phosphate (50 mM, 90% inhibition, uncompetitive with respect to sulfite)
Ki: 38 mM for Cl-
KM: 0.013 mM for ferricytochrome c; 0.088 mM for sulfite
Specific activity: 0.69 µmol/min/mg
Molecular weight: 54000 Da (sucrose density gradient method)
pH optimum: 8 (with Tricine-HCl or Tricine-NaOH buffer)
Thermal stability: 55 °C (9 min, 95% loss of activity); 60 °C (6 min, 95% loss of activity); 100 °C (1 min, complete loss of activity)
Stability: thawing and refreezing has no effect
Storage: -20°C, stable for several months; 4°C, 10-20% loss of activity after 6 h at room temperature, 80% loss of activity after 5 days

Vestal, J.R.; Lundgren, D.G. The sulfite oxidase of Thiobacillus ferrooxidans (Ferrobacillus ferrooxidans) (1971), Can. J. Biochem., 49, 1125-1130.
Organisms: Acidithiobacillus ferrooxidans
Substrates and products: sulfite + ferricyanide + H2O -> sulfate + ferrocyanide + H+; sulfite + ferricytochrome c + H2O -> sulfate + ferrocytochrome c + H+ (horse heart cytochrome or yeast cytochrome)
KM: 0.25 mM for ferricyanide; 0.54 mM for sulfite (reaction with ferricyanide); 0.58 mM for sulfite (reaction with cytochrome c); 0.58 mM for ferricyanide (reaction with ferricyanide or cytochrome c)
Molecular weight: 41500 Da (nondenaturing PAGE)
Thermal stability: 3 °C (8 h, stable); 100 °C (15 min, complete loss of activity)
Stability: thawing and refreezing has no effect
Purification: partial

Yamanaka, T.; Yoshioka, T.; Kimura, K. Purification of sulphite-cytochrome c reductase of Thiobacillus novellus and reconstitution of its sulphite oxidase system with the purified constituents (1981), Plant Cell Physiol., 22, 613-622.
Organisms: Starkeya novella
Substrates and products: sulfite + ferricytochrome c + H2O -> sulfate + ferrocytochrome c + H+
Cofactors: cytochrome c-551 (MW 23000 Da, necessary for the enzyme as an integral part)
KM: 0.0018 mM for ferricytochrome c; 0.01 mM for sulfite (reaction with yeast ferricytochrome c)
pH optimum: 7.5

Quentmeier, A.; Kraft, R.; Kostka, S.; Klockenkamper, R.; Friedrich, C.G. Characterization of a new type of sulfite dehydrogenase from Paracoccus pantotrophus GB17 (2000), Arch. Microbiol., 173, 117-125.
Organisms: Paracoccus pantotrophus, Paracoccus pantotrophus GB17
Protein: GB17 [Paracoccus pantotrophus, Paracoccus pantotrophus GB17]
Substrates and products: sulfite + ferricytochrome c + H2O -> sulfate + ferrocytochrome c + H+ [Paracoccus pantotrophus, Paracoccus pantotrophus GB17]
Cofactors: heme (the 38815 Da subunit consists of a polypeptide and two covalently bound hemes, 3.53 mol of heme per mol of enzyme) [Paracoccus pantotrophus]
Metals and ions: Iron (enzyme contains 3.17 mol of iron per mol of enzyme) [Paracoccus pantotrophus]; Mg2+ (1 mM, 150% increase in activity) [Paracoccus pantotrophus]; Mn2+ (1 mM, 127% increase in activity) [Paracoccus pantotrophus]; Molybdenum (the 43897 Da subunit contains the 455 Da molybdenum cofactor, 1.3 mol of molybdenum per mol of enzyme) [Paracoccus pantotrophus]
Inhibitors (-): Ni2+ (1 mM, 32% inhibition) [Paracoccus pantotrophus]; phosphate [Paracoccus pantotrophus]; SO42- [Paracoccus pantotrophus]; Zn2+ (1 mM, 27% inhibition) [Paracoccus pantotrophus]
Ki: 45 mM for phosphate [Paracoccus pantotrophus]
KM: 0.007 mM for sulfite [Paracoccus pantotrophus]; 0.019 mM for ferricytochrome c [Paracoccus pantotrophus]
Specific activity: 0.049 µmol/min/mg [Paracoccus pantotrophus]
Localisation: periplasm [Paracoccus pantotrophus]
Subunits: tetramer (2 * 43897 + 2 * 38815, the 43897 Da subunit contains the 455 Da molybdenum cofactor, the 38815 Da subunit consists of a polypeptide and two covalently bound hemes, electrospray ionization mass spectrometry) [Paracoccus pantotrophus]; tetramer (alpha2beta2, 2 * 47000 + 2 * 50000, SDS-PAGE) [Paracoccus pantotrophus]
Molecular weight: 38815 Da (2 * 43897 + 2 * 38815, the 43897 Da subunit contains the 455 Da molybdenum cofactor, the 38815 Da subunit consists of a polypeptide and two covalently bound hemes, electrospray ionization mass spectrometry) [Paracoccus pantotrophus]; 43897 Da (2 * 43897 + 2 * 38815, the 43897 Da subunit contains the 455 Da molybdenum cofactor, the 38815 Da subunit consists of a polypeptide and two covalently bound hemes, electrospray ionization mass spectrometry) [Paracoccus pantotrophus]; 47000 Da (alpha2beta2, 2 * 47000 + 2 * 50000, SDS-PAGE) [Paracoccus pantotrophus]; 50000 Da (alpha2beta2, 2 * 47000 + 2 * 50000, SDS-PAGE) [Paracoccus pantotrophus]; 190000 Da (native gradient PAGE) [Paracoccus pantotrophus]
pH optimum: 6.5 [Paracoccus pantotrophus]

Kappler, U.; Bennett, B.; Rethmeier, J.; Schwarz, G.; Deutzmann, R.; McEwan, A.G.; Dahl, C. Sulfite:cytochrome c oxidoreductase from Thiobacillus novellus. Purification, characterization, and molecular biology of a heterodimeric member of the sulfite oxidase family (2000), J. Biol. Chem., 275, 13202-13212.
Organisms: Starkeya novella
Reaction and mechanism: sulfite + 2 ferricytochrome c + H2O = sulfate + 2 ferrocytochrome c + 2 H+ (ping-pong mechanism)
Substrates and products: sulfite + ferricytochrome c + H2O -> sulfate + ferrocytochrome c + H+; sulfite + ferricytochrome c550 + H2O <=> sulfate + ferrocytochrome c550 + H+
Cofactors: cytochrome c550 (enzyme reacts exclusively with cytochrome c550); heme (the enzyme contains 0.8 heme groups per holoenzyme)
Metals and ions: Molybdenum (contains 1.2 Mo atoms per holoenzyme)
Inhibitors (-): SO42- (product inhibition, mixed-type non-competitive with respect to sulfite)
KM: 0.0025 mM for ferricytochrome c550; 0.004 mM for ferricytochrome c; 0.027 mM for sulfite
Specific activity: 327.9 µmol/min/mg
Localisation: periplasm
Molecular weight: 46000 Da (gel filtration)

Wodara, C.; Bardischewsky, F.; Friedrich, C.G. Cloning and characterization of sulfite dehydrogenase, two c-type cytochromes, and a flavoprotein of Paracoccus denitrificans GB17: essential role of sulfite dehydrogenase in lithotrophic sulfur oxidation (1997), J. Bacteriol., 179, 5014-5023.
Organisms: Paracoccus denitrificans
Natural substrates and products: sulfite + ferricytochrome c + H2O -> sulfate + ferrocytochrome c + H+ (enzyme is essential for growth with thiosulfate, essential role in lithotrophic sulfur oxidation)
Substrates and products: sulfite + ferricytochrome c + H2O -> sulfate + ferrocytochrome c + H+

Kappler, U.; Dahl, C. Enzymology and molecular biology of prokaryotic sulfite oxidation (2001), FEMS Microbiol. Lett., 203, 1-9.
Organisms: Starkeya novella, Thiobacillus thioparus
Substrates and products: sulfite + ferricytochrome c + H2O -> sulfate + ferrocytochrome c + H+ [Starkeya novella, Thiobacillus thioparus]
Cofactors: heme [Thiobacillus thioparus]; heme (contains heme) [Starkeya novella]
Metals and ions: Molybdenum (enzyme contains molybdenum) [Starkeya novella]
KM: 0.027 mM for sulfite [Starkeya novella]; 0.088 mM for sulfite [Thiobacillus thioparus]
Localisation: periplasm [Starkeya novella]; soluble [Thiobacillus thioparus]
Subunits: heterodimer (2 * 40600 + 2 * 8800) [Starkeya novella]
Molecular weight: 8800 Da (2 * 40600 + 2 * 8800) [Starkeya novella]; 40600 Da (2 * 40600 + 2 * 8800) [Starkeya novella]; 54000 Da (sucrose density gradient method) [Thiobacillus thioparus]
pH optimum: 8 [Starkeya novella, Thiobacillus thioparus]
Temperature optimum: 65 °C [Starkeya novella]

Nakamura, K.; Yoshikawa, H.; Okubo, S.; Kurosawa, H.; Amano, Y. Purification and properties of membrane-bound sulfite dehydrogenase from Thiobacillus thiooxidans JCM7814 (1995), Biosci. Biotechnol. Biochem., 59, 11-15.
Organisms: Acidithiobacillus thiooxidans, Acidithiobacillus thiooxidans JCM 7814
Protein: JCM7814 [Acidithiobacillus thiooxidans, Acidithiobacillus thiooxidans JCM 7814]
Substrates and products: sulfite + ferricyanide + H2O -> sulfate + ferrocyanide + H+ [Acidithiobacillus thiooxidans, Acidithiobacillus thiooxidans JCM 7814]; sulfite + ferricytochrome c + H2O -> sulfate + ferrocytochrome c + H+ [Acidithiobacillus thiooxidans, Acidithiobacillus thiooxidans JCM 7814]
Activators (+): Triton X-100 (increases activity) [Acidithiobacillus thiooxidans]
Inhibitors (-): arsenite (1 mM, complete inhibition) [Acidithiobacillus thiooxidans]; HgCl2 (1 mM, 91% inhibition) [Acidithiobacillus thiooxidans]; monoiodoacetate (1 mM, 19% inhibition) [Acidithiobacillus thiooxidans]; NEM (1 mM, 53% inhibition) [Acidithiobacillus thiooxidans]; PCMB (1 mM, 47% loss of activity) [Acidithiobacillus thiooxidans]
KM: 1.95 mM for sulfite [Acidithiobacillus thiooxidans]
Specific activity: 21 µmol/min/mg [Acidithiobacillus thiooxidans]
Localisation: membrane (bound to) [Acidithiobacillus thiooxidans]
Subunits: x * 62000 + x * 70000 + x * 74000, SDS-PAGE [Acidithiobacillus thiooxidans]
Molecular weight: 62000 Da (x * 62000 + x * 70000 + x * 74000, SDS-PAGE) [Acidithiobacillus thiooxidans]; 70000 Da (x * 62000 + x * 70000 + x * 74000, SDS-PAGE) [Acidithiobacillus thiooxidans]; 74000 Da (x * 62000 + x * 70000 + x * 74000, SDS-PAGE) [Acidithiobacillus thiooxidans]; 400000 Da (gel filtration) [Acidithiobacillus thiooxidans]
pH optimum: 7.5 [Acidithiobacillus thiooxidans]
Temperature optimum: 20 °C [Acidithiobacillus thiooxidans]
pH stability: 7 (20°C, 1 h, stable) [Acidithiobacillus thiooxidans]; 9 (20°C, 1 h, about 20% loss of activity) [Acidithiobacillus thiooxidans]
Thermal stability: 30 °C (1 h, stable below) [Acidithiobacillus thiooxidans]; 40 °C (1 h, about 20% loss of activity) [Acidithiobacillus thiooxidans]; 50 °C (1 h, complete loss of activity) [Acidithiobacillus thiooxidans]

Kappler, U.; Bailey, S. Crystallization and preliminary X-ray analysis of sulfite dehydrogenase from Starkeya novella (2004), Acta Crystallogr. Sect. D, 60, 2070-2072.
Organisms: Starkeya novella
Crystal structure: vapour diffusion method. Crystals belong to the space group P2(1)2(1)2, with unit-cell parameters a = 97.5, b = 92.5, c = 55.9

Frederiksen, T.M.; Finster, K. Sulfite-oxido-reductase is involved in the oxidation of sulfite in Desulfocapsa sulfoexigens during disproportionation of thiosulfate and elemental sulfur (2003), Biodegradation, 14, 189-198.
Organisms: Desulfocapsa sulfexigens
Natural substrates and products: sulfite + ferricytochrome c + H2O -> sulfate + ferrocytochrome c
Names used: sulfite-oxido-reductase

Kappler, U.; McEwan, A.G. A system for the heterologous expression of complex redox proteins in Rhodobacter capsulatus: characterisation of recombinant sulphite:cytochrome c oxidoreductase from Starkeya novella (2002), FEBS Lett., 529, 208-214.
Organisms: Starkeya novella
Substrates and products: sulfite + ferricyanide + H2O -> sulfate + ferrocyanide; sulfite + ferricytochrome c + H2O -> sulfate + ferrocytochrome c + H+
Cofactors: heme (0.91 heme c per holoenzyme)
Metals and ions: Molybdenum (0.63 per holoenzyme)
KM: 0.0023 mM for ferricytochrome c (recombinant enzyme); 0.032 mM for sulfite (recombinant enzyme)
kcat: 10880 s-1 for sulfite (recombinant enzyme); 10880 s-1 for ferricytochrome c (recombinant enzyme)
Localisation: periplasm (the recombinant enzyme is secreted into the periplasm of Rhodobacter capsulatus)
Subunits: dimer (alphabeta)
Molecular weight: 42000 Da (recombinant enzyme, analytical ultracentrifugation)
Cloning: heterologous expression in Rhodobacter capsulatus with the expression vector pDorEX, potentially useful for heterologous expression of multi-subunit proteins containing complex redox cofactors
Names used: SorAB; sulphite:cytochrome c oxidoreductase

Aguey-Zinsou, K.F.; Bernhardt, P.V.; Kappler, U.; McEwan, A.G. Direct electrochemistry of a bacterial sulfite dehydrogenase (2003), J. Am. Chem. Soc., 125, 530-535.
Organisms: Starkeya novella
Natural substrates and products: sulfite + ferricytochrome c550 + H2O -> sulfate + ferrocytochrome c550 + H+
Cofactors: heme
Metals and ions: Iron (Mo-based and Fe-based voltametric responses from the enzyme in the absence of substrate); Molybdenum (the 40600 Da subunit contains the molybdenum cofactor. Mo-based and Fe-based voltametric responses from the enzyme in the absence of substrate)
KM: 0.026 mM for sulfite
Subunits: dimer (1 * 40600 + 1 * 8800, SDS-PAGE)
Molecular weight: 8800 Da (1 * 40600 + 1 * 8800, SDS-PAGE); 40600 Da (1 * 40600 + 1 * 8800, SDS-PAGE)
Stability: catalytic asctivity is retained upon immobilization of the enzyme on an edge oriented pyrolytic graphite working electrode

Sibille, N.; Blackledge, M.; Brutscher, B.; Coves, J.; Bersch, B. Solution structure of the sulfite reductase flavodoxin-like domain from Escherichia coli (2005), Biochemistry, 44, 9086-9095.
Organisms: Escherichia coli
Substrates and products: sulfite + ferricytochrome c + H2O -> sulfate + ferrocytochrome c + H+
Names used: SiR-FP18 (flavodoxin-like domain of sulfite reductase); sulfite reductase

Wilson, H.L.; Wilkinson, S.R.; Rajagopalan, K.V. The G473D mutation impairs dimerization and catalysis in human sulfite oxidase (2006), Biochemistry, 45, 2149-2160.
Organisms: Homo sapiens
Substrates and products: sulfite + ferricyanide + H2O -> sulfate + ferrocyanide
Metals and ions: Mo (consists of a single molybdenum atom coordinated through the dithiolene group of a single molybdopterin molecule)
KM: 0.00456 mM for sulfite (wild type enzyme, pH 7.0, using ferricyanide as the electron acceptor); 0.00605 mM for sulfite (mutant enzyme G473A, pH 7.0, using ferricyanide as the electron acceptor); 0.0149 mM for sulfite (wild type enzyme, pH 8.6, using ferricyanide as the electron acceptor); 0.191 mM for sulfite (mutant enzyme G473A, pH 8.5, using ferricyanide as the electron acceptor); 21.2 mM for sulfite (mutant enzyme G473W, pH 7.0, using ferricyanide as the electron acceptor); 24 mM for sulfite (mutant enzyme G473W, pH 8.5, using ferricyanide as the electron acceptor); 26.5 mM for sulfite (mutant enzyme G473D, pH 7.0, using ferricyanide as the electron acceptor); 41.4 mM for sulfite (mutant enzyme G473D, pH 8.5, using ferricyanide as the electron acceptor)
Variants: G473A (mutant is able to dimerize and has steady-state activity comparable to that of the wild type, stopped-flow analysis of the reductive half-reaction of this variant yields a rate constant nearly 3 times higher than that of the wild type); G473D (monomer, mutant is severely impaired both in the ability to bind sulfite and in catalysis, with a second-order rate constant 5 orders of magnitude lower than that of the wild type, significant random-coil formation); G473W (monomer, mutant with 5fold higher activity than G473D and nearly wild-type activity at pH 7.0 when ferricyanide is the electron acceptor, significant random-coil formation); R212A/G473D (mutant is able to oligomerize but has undetectable activity, significant random-coil formation)
Subunits: dimer (2 * 52000, wild type enzyme, sedimentation equilibrium analysis); monomer (1 * 52000, mutant G473D, calculation from amino acid sequence); monomer (1 * 53500, mutant G473D, gel filtration and sedimentation equilibrium analysis); monomer (1 * 54500, mutant G473W, sedimentation equilibrium analysis); monomer (1 * 66600, double mutant R212A/G473D, sedimentation equilibrium analysis)
Molecular weight: 52000 Da (1 * 52000, mutant G473D, calculation from amino acid sequence); 52000 Da (2 * 52000, wild type enzyme, sedimentation equilibrium analysis); 53500 Da (1 * 53500, mutant G473D, gel filtration and sedimentation equilibrium analysis); 54500 Da (1 * 54500, mutant G473W, sedimentation equilibrium analysis); 66600 Da (1 * 66600, double mutant R212A/G473D, sedimentation equilibrium analysis); 101000 Da (wild type enzyme, sedimentation equilibrium analysis)
pH range: 6-10
Temperature optimum: 25 °C
Cloning: expressed in Escherichia coli strain TP1000
Purification: phenyl-Sepharose column chromatography and Superdex 200 16/60 column gel filtration
Names used: SO; sulfite oxidase

Kappler, U.; Bailey, S.; Feng, C.; Honeychurch, M.J.; Hanson, G.R.; Bernhardt, P.V.; Tollin, G.; Enemark, J.H. Kinetic and structural evidence for the importance of Tyr236 for the integrity of the Mo active site in a bacterial sulfite dehydrogenase (2006), Biochemistry, 45, 9696-9705.
Organisms: Starkeya novella
Substrates and products: sulfite + ferricytochrome c + H2O -> sulfate + ferrocytochrome c + H+
Cofactors: heme c
Metals and ions: Molybdenum
kcat: 0.4 s-1 for sulfite (mutant enzyme Y236F, in 20 mM Tris-acetate buffer pH 8.0); 0.8 s-1 for sulfite (mutant enzyme Y236F, in 20 mM bis-Tris-acetate buffer pH 6.0); 33.51 s-1 for sulfite (wild type enzyme, in 20 mM bis-Tris-acetate buffer pH 6.0); 36.19 s-1 for sulfite (mutant enzyme Y236F, in 20 mM bis-Tris-acetate buffer pH 6.0); 52.51 s-1 for sulfite (mutant enzyme Y236F, in 20 mM Tris-acetate buffer pH 8.0); 333.7 s-1 for sulfite (wild type enzyme, in 20 mM Tris-acetate buffer pH 8.0)
Variants: Y236F (reduced turnover rates and substrate affinity as well as an altered reactivity toward molecular oxygen as an electron acceptor, unlike the wild type enzyme the mutant enzyme is reoxidized quickly in the presence of molecular oxygen)
Subunits: heterodimer
Molecular weight: 42000 Da (wild type enzyme, analytical ultracentrifugation); 43000 Da (mutant enzyme Y236F, analytical ultracentrifugation)
pH range: 5.5-9.4 (wild type enzyme); 7.2-8.64 (mutant enzyme Y236F)
Cloning: expressed in Escherichia coli strain DH5alpha
Purification: DEAE anion exchange column chromatography
Names used: SDH

Raitsimring, A.M.; Kappler, U.; Feng, C.; Astashkin, A.V.; Enemark, J.H. Pulsed EPR studies of a bacterial sulfite-oxidizing enzyme with pH-invariant hyperfine interactions from exchangeable protons (2005), Inorg. Chem., 44, 7283-7285.
Organisms: Starkeya novella
Substrates and products: sulfite + ferricytochrome c + H2O -> sulfate + ferrocytochrome c + H+
Names used: SDH; sulfite-oxidizing molybdenum enzyme

Doonan, C.J.; Kappler, U.; George, G.N. Structure of the active site of sulfite dehydrogenase from Starkeya novella (2006), Inorg. Chem., 45, 7488-7492.
Organisms: Starkeya novella
Substrates and products: sulfite + ferricytochrome c + H2O -> sulfate + ferrocytochrome c + H+
Metals and ions: Molybdenum (The molybdenum atom of the oxidized enzyme is bound by two ModO ligands at 1.73 aangstroem and three thiolate ModS ligands at 2.42 aangstroem, whereas the reduced enzyme has one oxo at 1.74 aangstroem, one long oxygen at 2.19 aangstroem (characteristic of ModOH2), and three ModS ligands at 2.40 aangstroem)
Purification: gel filtration
Names used: SDH

Kappler, U.; Bailey, S. Molecular basis of intramolecular electron transfer in sulfite-oxidizing enzymes is revealed by high resolution structure of a heterodimeric complex of the catalytic molybdopterin subunit and a c-type cytochrome subunit (2005), J. Biol. Chem., 280, 24999-25007.
Organisms: Starkeya novella
Cofactors: cytochrome c; molybdopterin
Subunits: heterodimer (heterodimeric complex of the catalytic molybdopterin subunit and a c-type cytochrome subunit)
Names used: SorAB

Rapson, T.D.; Kappler, U.; Bernhardt, P.V. Direct catalytic electrochemistry of sulfite dehydrogenase: Mechanistic insights and contrasts with related Mo enzymes (2008), Biochim. Biophys. Acta, 1777, 1319-1325.
Organisms: Starkeya novella
Substrates and products: sulfite + H2O + acceptor -> sulfate + reduced acceptor + 2 H+
Metals and ions: Mo (does not play a rate defining role in the catalytic mechanism of SDH before turnover)
Activators (+): SDH emerges at saturating substrate conditions and occurs at a potential of ca. +320 mV vs normal hydrogen electrode
Inhibitors (-): Cl- (30% electrochemical activity at 100 mM inhibitor concentration, at 50 mM 50% inhibition); HPO42- (18% electrochemical activity at 100 mM inhibitor concentration, at 20 mM 50% inhibition); NO3- (37% electrochemical activity at 100 mM inhibitor concentration, at 3 mM 50% inhibition); SO42- (19% electrochemical activity at 100 mM inhibitor concentration, at 15 mM 50% inhibition)
KM: 0.012 mM for sulfite (at pH 7.7 and 294 mV); 0.0125 mM for sulfite (at pH 7.7 and 360 mV); 0.054 mM for sulfite (at pH 8.0 and 345 mV); 0.063 mM for sulfite (at pH 8.0 and 264 mV); 0.269 mM for sulfite (at pH 8.5 and 345 mV); 0.283 mM for sulfite (at pH 8.5 and 283 mV)
Purification: purified from a heterologous expression system in Rhodobacter capsulatus
Names used: SDH; SorAB

Workun, G.J.; Moquin, K.; Rothery, R.A.; Weiner, J.H. Evolutionary persistence of the molybdopyranopterin-containing sulfite oxidase protein fold (2008), Microbiol. Mol. Biol. Rev., 72, 228-48.
Organisms: Starkeya novella
Substrates and products: sulfite + H2O + acceptor -> sulfate + reduced acceptor + 2 H+
Metals and ions: Mo (Mo-PPT binding catalytic subunit (SorA) comprised of an SUOX fold and a dimerization domain)
Localisation: periplasm
Subunits: heterodimer
Names used: SorAB; sulfite dehydrogenase

Denger, K.; Weinitschke, S.; Smits, T.H.; Schleheck, D.; Cook, A.M. Bacterial sulfite dehydrogenases in organotrophic metabolism: separation and identification in Cupriavidus necator H16 and in Delftia acidovorans SPH-1 (2008), Microbiology, 154, 256-263.
Organisms: Cupriavidus necator H16, Delftia acidovorans SPH-1
Substrates and products: sulfite + ferricyanide + H2O -> sulfate + ferrocyanide + H+ [Cupriavidus necator H16, Delftia acidovorans SPH-1]
Localisation: periplasm (SorA) [Cupriavidus necator H16]
Subunits: homodimer (2 * 40000, SDS-PAGE) [Delftia acidovorans SPH-1]; monomer [Cupriavidus necator H16]
Molecular weight: 39800 Da (sequence analysis) [Delftia acidovorans SPH-1]; 40000 Da (denatured protein, sequence analysis) [Cupriavidus necator H16]; 40000 Da (2 * 40000, SDS-PAGE) [Delftia acidovorans SPH-1]; 40700 Da (sequence analysis) [Cupriavidus necator H16]; 67000 Da (gel filtration, SorA) [Delftia acidovorans SPH-1]
pI: 8.7 [Delftia acidovorans SPH-1]
Storage: -20°C, MES, phosphate, Tris or CAPS buffer, pH 5.5-10.5, for at least 3 months [Cupriavidus necator H16]
Purification: by anion-exchange chromatography and gel filtration, 270fold [Delftia acidovorans SPH-1]; by anion-exchange chromatography and gel filtration, 320fold [Cupriavidus necator H16]
Application: N-terminal amino acid sequence of the mature SorA from Cupriavidus necator H16 is currently unique [Cupriavidus necator H16]; the N-terminal amino acid sequence of the mature SorA from Delftia acidovorans SPH-1 is found in about 500 proteins [Delftia acidovorans SPH-1]
Names used: SorA [Cupriavidus necator H16, Delftia acidovorans SPH-1]; sulfite dehydrogenase [Cupriavidus necator H16, Delftia acidovorans SPH-1]; sulfite oxidoreductase [Delftia acidovorans SPH-1]; sulfite: ferricytochrome-c oxidoreductase [Cupriavidus necator H16, Delftia acidovorans SPH-1]